A human disease entry

[Genes]
- (LCA1) GUCY2D (guanylate cyclase 2D, retinal)
- (LCA2) RPE65 (retinoid isomerohydrolase RPE65)
- (LCA3) SPATA7 (spermatogenesis associated 7)
- (LCA4) AIPL1 (AIP like 1 HSP90 co-chaperone)
- (LCA5) LCA5 (lebercilin LCA5)
- (LCA6) RPGRIP1 (RPGR interacting protein 1)
- (LCA7) CRX (cone-rod homeobox)
- (LCA8) CRB1 (crumbs cell polarity complex component 1)
- (LCA9) NMNAT1 (nicotinamide nucleotide adenylyltransferase 1)
- (LCA10) CEP290 (centrosomal protein 290)
- (LCA11) IMPDH1 (inosine monophosphate dehydrogenase 1)
- (LCA12) RD3 (RD3 regulator of GUCY2D)
- (LCA13) RDH12 (retinol dehydrogenase 12)
- (LCA14) LRAT (lecithin retinol acyltransferase)
- (LCA15) TULP1 (TUB like protein 1)
- (LCA16) KCNJ13 (potassium inwardly rectifying channel subfamily J member 13)
- (LCA17) GDF6 (growth differentiation factor 6)
- (LCA18) PRPH2 (peripherin 2)
- (LCA19) USP45 (ubiquitin specific peptidase 45)
- (LCAEOD) TUBB4B (tubulin beta 4B class IVb)

[Pathways]
- Retinol metabolism (hsa00830)
- Purine metabolism (hsa00230)
- Hippo signaling pathway (hsa04390)
- Phototransduction (hsa04744)

[Networks]
- Regulation of kinetochore-microtubule interactions (nt06515)
- Cytoskeleton in neurons (nt06541)

[Drugs]
- Voretigene neparvovec (biallelic RPE65 mutated)

This disease is Leber congenital amaurosis.
KEGG disease H00837
Category: Nervous system disease

Leber congenital amaurosis (LCA) is a heterogeneous group of severe retinal degenerations, which typically becomes evident in the first year of life. Affected infants have little or no retinal photoreceptor function as tested by electroretinography. LCA is generally inherited in an autosomal recessive manner, and caused by mutations in more than a dozen genes. Several have been demonstrated as potentially efficacious gene therapy targets.

[Parent group]
- Retinitis pigmentosa

[Subgroups]
- Leber congenital amaurosis with early-onset deafness (LCAEOD)

[Classification]
- Human diseases in ICD-11 classification > 09 Diseases of the visual system > Disorders of the eyeball posterior segment > Disorders of the retina > 9B70  Inherited retinal dystrophies
- Pathway-based classification of diseases > Cellular processes > nt06515  Regulation of kinetochore-microtubule interactions
- Pathway-based classification of diseases > Cellular processes > nt06541  Cytoskeleton in neurons

[Cross-references]
- ICD-11: 9B70
- MeSH: D057130
- OMIM: 204000 204100 604232 604393 604537 613826 613829 613835 608553 611755 613837 610612 612712 613341 613843 614186 615360 608133 618513 617879

[References]
- Liu MM et al. Republished review: Gene therapy for ocular diseases. Postgrad Med J 87:487-95 (2011) doi:10.1136/pgmj.2009.174912rep
- Weleber RG et al. Leber Congenital Amaurosis GeneReviews (1993) PMID:20301475 [LCA1-13]
- Cideciyan AV. Leber congenital amaurosis due to RPE65 mutations and its treatment with gene therapy. Prog Retin Eye Res 29:398-427 (2010) PMID:20399883 [LCA2]
- Koenekoop RK et al. Mutations in NMNAT1 cause Leber congenital amaurosis and identify a new disease pathway for retinal degeneration. Nat Genet 44:1035-9 (2012) PMID:22842230 [LCA9]
- Dev Borman A et al. Early onset retinal dystrophy due to mutations in LRAT: molecular analysis and detailed phenotypic study. Invest Ophthalmol Vis Sci 53:3927-38 (2012) PMID:22570351 [LCA14]
- Mataftsi A et al. Novel TULP1 mutation causing leber congenital amaurosis or early onset retinal degeneration. Invest Ophthalmol Vis Sci 48:5160-7 (2007) PMID:17962469 [LCA15]
- Sergouniotis PI et al. Recessive mutations in KCNJ13, encoding an inwardly rectifying potassium channel subunit, cause leber congenital amaurosis. Am J Hum Genet 89:183-90 (2011) PMID:21763485 [LCA16]
- Yi Z et al. Biallelic mutations in USP45, encoding a deubiquitinating enzyme, are associated with Leber congenital amaurosis. J Med Genet 56:325-331 (2019) PMID:30573563 [LCA19]
- Luscan R et al. Mutations in TUBB4B Cause a Distinctive Sensorineural Disease. Am J Hum Genet 101:1006-1012 (2017) PMID:29198720 [LCAEOD]
- Asai-Coakwell M et al. Contribution of growth differentiation factor 6-dependent cell survival to early-onset retinal dystrophies. Hum Mol Genet 22:1432-42 (2013) PMID:23307924 [LCA17]
- Wang X et al. Comprehensive molecular diagnosis of 179 Leber congenital amaurosis and juvenile retinitis pigmentosa patients by targeted next generation sequencing. J Med Genet 50:674-88 (2013) PMID:23847139 [LCA18]
